Compound: Girgensonine
KEGG compound C10148

## Properties
  Formula: C13H16N2O
  Exact mass: 216.1263
  Mol weight: 216.28

## Classification
  Phytochemical compounds > Alkaloids > Alkaloids derived from lysine > Piperidine alkaloids

## Cross-references
  CAS: 486-30-6
  PubChem: 12334
  ChEBI: 5362
  KNApSAcK: C00002042
  NIKKAJI: J2.378.696F
